Fe(III)-petrobactin (cpd38299) in ModelSEED biochemistry

formula C34H46FeN6O11, charge -1; SMILES O=C1CC23CC(=O)NCCCC[NH2+]CCCNC(=O)c4ccc5c(c4)[O][Fe-3]4([O]C2=O)([O]c2ccc(cc2[O]4)C(=O)NCCC[NH2+]CCCCN1)([O]5)[O]3; InChIKey WZIFRTSZUWORLG-UHFFFAOYSA-O

Synonyms: ferric petrobactin; iron(III)-petrobactin

MetaCyc CPD-24301; ChEBI 142779

Formed in:
- H2O [inside] + ATP [inside] + Fe(III)-petrobactin [outside] => ADP [inside] + Phosphate [inside] + H+ [inside] + Fe(III)-petrobactin [inside] (rxn54551)